TMCO6 (transmembrane and coiled-coil domains 6)
Signalling relations curated in SPIKE. Organism: Homo sapiens.

Interacts with: UBQLN1 (Y2H) [PMID 16189514]